L-threonine biosynthesis in Mycobacterium leprae (strain Br4923)

Class: Amino-acid biosynthesis

Sub-pathway: L-threonine from L-aspartate
Step 4 of 5: Homoserine kinase, gene thrB (MLBr01131), UniProt B8ZR28, EC 2.7.1.39
  L-homoserine + ATP = O-phospho-L-homoserine + ADP + H(+) [RHEA:13985]
  Location: Cytoplasm
  Evidence for the pathway: by sequence model
